Organism: Homo sapiens
Source: CORUM
Cell line: CHO cells
Purification: coimmunoprecipitation
Reference: PMID 19329486

Subunits (2):
- MC1R (melanocortin 1 receptor): Melanocyte-stimulating hormone receptor
- MRAP (melanocortin 2 receptor accessory protein): Melanocortin-2 receptor accessory protein

Complex: MC1R-MRAP complex
MRAP and MRAP2 can interact with all 5 melanocortin receptors (MCRs). This interaction results in MC2R surface expression and signaling. In contrast, MRAP and MRAP2 can reduce MC1R, MC3R, MC4R, and MC5R responsiveness to [Nle4,D-Phe7]alpha-melanocyte-stimulating hormone (NDP-MSH) (PMID: 19329486).
Functions: G protein-coupled receptor signaling pathway
